MNXR194471: reaction in the MetaNetX namespace

Reaction: N-eicosanoyl-(4R)-hydroxysphinganine (MNXM107033) + H(+) (MNXM1) + CoA (MNXM727276) = eicosanoyl-CoA (MNXM1103962) + (4R)-hydroxysphinganine (MNXM1104918)
Mass and charge balanced.
Compounds:
- N-eicosanoyl-(4R)-hydroxysphinganine (MNXM107033; chebi:67029), C38H77NO4, charge 0, SMILES CCCCCCCCCCCCCCCCCCCC(=O)N[C@@H](CO)[C@H](O)[C@H](O)CCCCCCCCCCCCCC
- H(+) (MNXM1; mnx:PROTON), H, charge 1, SMILES [H+]
- CoA (MNXM727276; chebi:57287), C21H32N7O16P3S, charge -4, SMILES CC(C)(COP(=O)([O-])OP(=O)([O-])OC[C@H]1O[C@@H](N2C=NC3=C2N=CN=C3N)[C@H](O)[C@@H]1OP(=O)([O-])[O-])[C@@H](O)C(=O)NCCC(=O)NCCS
- eicosanoyl-CoA (MNXM1103962; chebi:57380), C41H70N7O17P3S, charge -4, SMILES CCCCCCCCCCCCCCCCCCCC(=O)SCCNC(=O)CCNC(=O)[C@H](O)C(C)(C)COP(=O)([O-])OP(=O)([O-])OC[C@H]1O[C@@H](N2C=NC3=C2N=CN=C3N)[C@H](O)[C@@H]1OP(=O)([O-])[O-]
- (4R)-hydroxysphinganine (MNXM1104918; chebi:64124), C18H40NO3, charge 1, SMILES CCCCCCCCCCCCCC[C@@H](O)[C@@H](O)[C@@H]([NH3+])CO

The same reaction in each source database:
- Rhea 65604: (4R)-hydroxysphinganine + eicosanoyl-CoA = N-eicosanoyl-(4R)-hydroxysphinganine + CoA + H(+)
